gibberellin inactivation I (2β-hydroxylation)

Organisms with evidence: Oryza sativa, Arabidopsis thaliana, Phaseolus coccineus, Spinacia oleracea, Lathyrus oleraceus, Triticum aestivum, Cucurbita maxima
Source: MetaCyc

Reactions in order:
1. gibberellin A1 + 2-oxoglutarate + oxygen => gibberellin A8 + succinate + CO2 (EC 1.14.11.13; RXN-115)
   enzyme: gibberellin A1,2-oxoglutarate:oxygen oxidoreductase [Oryza sativa], encoded by GA2ox3 (Os01g0757200), GA2ox1 (Os05g0158600)
   enzyme: gibberellin A1,2-oxoglutarate:oxygen oxidoreductase [Arabidopsis thaliana], encoded by GA2ox2 (At1g30040), GA2ox3 (At2g34555), GA2ox1 (At1g78440)
   enzyme: gibberellin A1,2-oxoglutarate:oxygen oxidoreductase [Phaseolus coccineus], encoded by GA2ox1 (Q9XG83)
   enzyme: gibberellin A1,2-oxoglutarate:oxygen oxidoreductase [Spinacia oleracea], encoded by GA2ox1 (Q8GSN6), GA2ox2 (Q8GSN5)
   enzyme: gibberellin 2-oxidase [Pisum sativum], encoded by GA2ox2 (Q9XHM5)
   enzyme: gibberellin A1,2-oxoglutarate:oxygen oxidoreductase [Pisum sativum], encoded by GA2ox1 (Q9SQ80)
2. gibberellin A8 + 2-oxoglutarate + oxygen => H+ + gibberellin A8-catabolite + succinate + CO2 + H2O (EC 1.14.20.-; RXN-118)
   enzyme: gibberellin A8,2-oxoglutarate:oxygen oxidoreductase [Arabidopsis thaliana], encoded by GA2ox3 (At2g34555)
   enzyme: gibberellin A8,2-oxoglutarate:oxygen oxidoreductase [Pisum sativum], encoded by GA2ox1 (Q9SQ80)
3. gibberellin A20 + 2-oxoglutarate + oxygen => gibberellin A29 + succinate + CO2 (EC 1.14.11.-; RXN-113)
   enzyme: gibberellin A20,2-oxoglutarate:oxygen oxidoreductase [Spinacia oleracea], encoded by GA2ox1 (Q8GSN6), GA2ox2 (Q8GSN5)
   enzyme: gibberellin A20,2-oxoglutarate:oxygen oxidoreductase [Oryza sativa], encoded by GA2ox1 (Os05g0158600), GA2ox3 (Os01g0757200)
   enzyme: gibberellin A20,2-oxoglutarate:oxygen oxidoreductase [Pisum sativum], encoded by GA2ox1 (Q9SQ80)
   enzyme: gibberellin A20,2-oxoglutarate:oxygen oxidoreductase [Arabidopsis thaliana], encoded by GA2ox2 (At1g30040), GA2ox1 (At1g78440), GA2ox3 (At2g34555)
   enzyme: gibberellin A20,2-oxoglutarate:oxygen oxidoreductase [Phaseolus coccineus], encoded by GA2ox1 (Q9XG83)
4. gibberellin A29 + 2-oxoglutarate + oxygen => H+ + gibberellin A29-catabolite + succinate + CO2 + H2O (EC 1.14.20.-; RXN-114)
   enzyme: gibberellin A29,2-oxoglutarate:oxygen oxidoreductase [Pisum sativum], encoded by GA2ox1 (Q9SQ80)
   enzyme: gibberellin A29-oxidase [Oryza sativa], encoded by GA2ox3 (Os01g0757200)
5. gibberellin A9 + 2-oxoglutarate + oxygen => gibberellin A51 + succinate + CO2 (EC 1.14.11.-; RXN-171)
   enzyme: gibberellin A9,2-oxoglutarate:oxygen oxidoreductase [Oryza sativa], encoded by GA2ox1 (Os05g0158600)
   enzyme: gibberellin A9,2-oxoglutarate:oxygen oxidoreductase [Arabidopsis thaliana], encoded by GA2ox1 (At1g78440), GA2ox3 (At2g34555), GA2ox2 (At1g30040)
   enzyme: gibberellin A9,2-oxoglutarate:oxygen oxidoreductase [Phaseolus coccineus], encoded by GA2ox1 (Q9XG83)
   enzyme: gibberellin A9,2-oxoglutarate:oxygen oxidoreductase [Spinacia oleracea], encoded by GA2ox2 (Q8GSN5)
6. gibberellin A51 + 2-oxoglutarate + oxygen => H+ + gibberellin A51-catabolite + succinate + CO2 + H2O (EC 1.14.20.-; RXN-172)
   enzyme: gibberellin A51,2-oxoglutarate:oxygen oxidoreductase [Phaseolus coccineus], encoded by GA2ox1 (Q9XG83)
   enzyme: gibberellin A51,2-oxoglutarate:oxygen oxidoreductase [Arabidopsis thaliana], encoded by GA2ox2 (At1g30040)
7. gibberellin A4 + 2-oxoglutarate + oxygen => gibberellin A34 + succinate + CO2 (EC 1.14.11.-; RXN-6550)
   enzyme: gibberellin A4,2-oxoglutarate:oxygen oxidoreductase [Arabidopsis thaliana], encoded by GA2ox3 (At2g34555), GA2ox1 (At1g78440), GA2ox2 (At1g30040)
   enzyme: gibberellin A4,2-oxoglutarate:oxygen oxidoreductase [Oryza sativa], encoded by GA2ox1 (Os05g0158600)
   enzyme: GA4 2β-hydroxylase [Triticum aestivum], encoded by GA3ox2-1 (Q3I411)
   enzyme: gibberellin A4,2-oxoglutarate:oxygen oxidoreductase [Phaseolus coccineus], encoded by GA2ox1 (Q9XG83)
   enzyme: gibberellin A4,oxoglutarate:oxygen oxidoreductase [Cucurbita maxima], encoded by GA3ox1 (O24417)
   enzyme: GA4 2β-hydroxylase [Oryza sativa], encoded by GA3ox1 (Q94IE3)
8. gibberellin A34 + 2-oxoglutarate + oxygen => H+ + gibberellin A34-catabolite + succinate + CO2 + H2O (EC 1.14.20.-; RXN-292)
   enzyme: gibberellin A34,2-oxoglutarate:oxygen oxidoreductase [Phaseolus coccineus], encoded by GA2ox1 (Q9XG83)
   enzyme: gibberellin A34,2-oxoglutarate:oxygen oxidoreductase [Arabidopsis thaliana], encoded by GA2ox2 (At1g30040), GA2ox3 (At2g34555)
9. gibberellin A12 + 2-oxoglutarate + oxygen => gibberellin A110 + succinate + CO2 (EC 1.14.11.-; RXN-947)
   enzyme: gibberellin A12,2-oxoglutarate:oxygen oxidoreductase [Spinacia oleracea], encoded by GA2ox3 (Q5D0G3)
   enzyme: gibberellin A12,2-oxoglutarate:oxygen oxidoreductase [Arabidopsis thaliana], encoded by GA2ox7 (At1g50960), GA2ox8
   enzyme: gibberellin A12,2-oxoglutarate:oxygen oxidoreductase, gene not recorded (protein gibberellin 2-oxidase)
10. gibberellin A53 + 2-oxoglutarate + oxygen => gibberellin A97 + succinate + CO2 (EC 1.14.11.-; RXN-991)
   enzyme: gibberellin A53,2-oxoglutarate:oxygen oxidoreductase [Spinacia oleracea], encoded by GA2ox1 (Q8GSN6), GA2ox3 (Q5D0G3)
   enzyme: gibberellin A53,2-oxoglutarate:oxygen oxidoreductase [Arabidopsis thaliana], encoded by GA2ox7 (At1g50960), GA2ox8
   enzyme: gibberellin A53,2-oxoglutarate:oxygen oxidoreductase, gene not recorded (protein gibberellin 2-oxidase)
11. 2 H+ + gibberellin A44 (closed lactone form) + 2-oxoglutarate + oxygen => gibberellin A98 + succinate + CO2 (EC 1.14.11.-; RXN-886)
   enzyme: gibberellin A44,2-oxoglutarate:oxygen oxidoreductase [Oryza sativa], encoded by GA2ox1 (Os05g0158600)

Genes (7): GA2ox3, GA2ox2, GA2ox1, GA3ox2-1, GA3ox1, GA2ox7, GA2ox8

Identifier: PWY-102
Synonyms: gibberellin inactivation I (2β-hydroxylation); gibberellin 2β-hydroxylation
Pathway class: Gibberellin Degradation; Gibberellin Inactivation; Metabolic Clusters
Expected taxonomic range: Marchantiophyta; Tracheophyta; Bacteria; Fungi
